Reaction: 2 a reduced ferredoxin [iron-sulfur] cluster + Octadecanoyl-ACP (n-C18:0ACP) + O2 = 2 an oxidized ferredoxin [iron-sulfur] cluster + Cis-octadec-11-enoyl-[acyl-carrier protein] (n-C18:1) + 2 H2O
Not balanced or not checked.

The same reaction in each source database:
- BiGG: 2 Oxidized ferredoxin + 2 H2O H2O + Cis-octadec-11-enoyl-[acyl-carrier protein] (n-C18:1) = 2 Reduced ferredoxin + 2 H+ + O2 O2 + Octadecanoyl-ACP (n-C18:0ACP)

Names: Octadecanoyl-(acyl-carrier protein) delta 9 desaturase

Source identifiers: BiGG ACP1819ZD9DS_h
MetaNetX MNXR154370
